A compound

Properties:
* Formula: C4H7NO5
* Exact mass: 149.0324
* Mol weight: 149.10

Reactions:
* this compound <=> Oxaloacetate + Ammonia (R00347, EC 4.3.1.20)
* this compound <=> Glycine + Glyoxylate (R00478, EC 4.1.3.14)

This compound is erythro-3-Hydroxy-Ls-aspartate.
KEGG compound C03961
Also called: erythro-3-Hydroxy-Ls-aspartic acid; erythro-3-Hydroxy-L-aspartate; erythro-3-Hydroxy-L-aspartic acid

Cross-references:
* PubChem: 6682
* ChEBI: 17576 33196
* PDB-CCD: BH2[PDBj]
* J-GLOBAL: J631.541K
